MNXR203338: reaction in the MetaNetX namespace

Reaction: S-adenosyl-L-homocysteine + H(+) + alpha-colubrine = S-adenosyl-L-methionine + 11-hydroxystrychnine
Mass and charge balanced.
Compounds:
- S-adenosyl-L-homocysteine (MNXM1102167; chebi:57856), C14H20N6O5S, charge 0, SMILES NC1=NC=NC2=C1N=CN2[C@@H]1O[C@H](CSCC[C@H]([NH3+])C(=O)[O-])[C@@H](O)[C@H]1O
- H(+) (MNXM1; mnx:PROTON), H, charge 1, SMILES [H+]
- alpha-colubrine (MNXM491236; chebi:231864), C22H25N2O3, charge 1, SMILES COC1=CC=C2C(=C1)N1C(=O)C[C@@H]3OCC=C4C[NH+]5CC[C@@]26[C@@H]1[C@H]3[C@H]4C[C@H]56
- S-adenosyl-L-methionine (MNXM1363767; chebi:59789), C15H23N6O5S, charge 1, SMILES C[S+](CC[C@H]([NH3+])C(=O)[O-])C[C@H]1O[C@@H](N2C=NC3=C2N=CN=C3N)[C@H](O)[C@@H]1O
- 11-hydroxystrychnine (MNXM1411878; chebi:231863), C21H23N2O3, charge 1, SMILES O=C1C[C@@H]2OCC=C3C[NH+]4CC[C@]56C7=CC=C(O)C=C7N1[C@H]5[C@H]2[C@H]3C[C@H]46

The same reaction in each source database:
- Rhea 81331: 11-hydroxystrychnine + S-adenosyl-L-methionine = alpha-colubrine + S-adenosyl-L-homocysteine + H(+)
